Organism: Homo sapiens

Receptors in cell-cell communication lists:
- NLGN1 (Neuroligin-1): listed by OmniPath ligrecextra
- NLGN2 (Neuroligin-2): listed by OmniPath ligrecextra

Ligand: A0A0A0MR89